Kinetic measurements of one enzymatic reaction
Homo sapiens: chymase (EC 3.4.21.39), CMA1 (P23946). Source: Multiple Determinants for theH igh Substrate Specificity of an Angiotensin II-forming Chymase from the Human Heart (PMID 1918036).
  - forward direction; tissue heart; rate law Michaelis-Menten; recombinant; pH 8, 37 °C; concentration(Angiotensin I) 1e-05 to 0.0007 M, Km(Angiotensin I) 0.00035 ± 3e-05 M, kcat 50 ± 0.8 s^-1, kcat/Km(Angiotensin I) 1.4e+05 M^-1 s^-1, concentration(unknown compound) 1.08e-10 to 2.165e-09 M

Reaction: H2O + Angiotensin I <-> Angiotensin II + His-Pro (SABIO-RK)
MetaNetX Reaction: MNXR130915